Regulator: 2-acyl-sn-glycero-3-phospho-D-myo-inositol
Type: small molecule
Organism: Homo sapiens
Identifier: CHEBI:62746

Targets:
2-acyl-sn-glycero-3-phospho-D-myo-inositol (small molecule) up-regulates the quantity of 1-phosphatidyl-1D-myo-inositol (small molecule) as its precursor. PMID 18772128
2-acyl-sn-glycero-3-phospho-D-myo-inositol (small molecule) up-regulates the quantity of coenzyme A(4-) (small molecule) as its precursor. PMID 18772128